Lipoprotein biosynthesis (signal peptide cleavage) in Gloeothece citriformis (strain PCC 7424) (Cyanothece sp. (strain PCC 7424))

Class: Protein modification

Member: Lipoprotein signal peptidase, gene lspA (PCC7424_4973), UniProt B7KFK1, EC 3.4.23.36
  Release of signal peptides from bacterial membrane prolipoproteins. Hydrolyzes -Xaa-Yaa-Zaa-|-(S,diacylglyceryl)Cys-, in which Xaa is hydrophobic (preferably Leu), and Yaa (Ala or Ser) and Zaa (Gly or Ala) have small, neutral side chains.
  Location: Cell inner membrane; Multi-pass membrane protein
  Function: This protein specifically catalyzes the removal of signal peptides from prolipoproteins.
  Evidence for the pathway: by sequence model
